norlevorphanol
Homo sapiens, Comparative Toxicogenomics Database, MeSH C054116

Interactions in context:
- CYP2D6 protein affects the chemical synthesis of norlevorphanol (PMID 15988119)
